Aspn (MGI:MGI:1913945)
GO-CAM causal activity model. Organism: Mus musculus.

Other statements:
- Aspn (located in extracellular matrix) [PMID 11152692]